BRAF V600-Mutated Metastatic Melanoma and Targeted Therapy Resistance: An Update of the Current Knowledge
BRAF V600-Mutated Metastatic Melanoma and Targeted Therapy Resistance: An Update of the Current Knowledge. Laetitia Florent, et al. Cancers (Basel). 2023 May;15(9). PMC10177463, F3

Schematic representation of the main pathways involved in melanoma cell resistance to targeted therapies

Automatic matches of the figure's words to Homo sapiens gene names (unchecked): HGF, SFRP2, PDGFRB, NF1, PTEN, EIF3A, MTOR, PPP2R1B, MITF, EDN1
